A lipid-related gene of Danio rerio (LIPID MAPS Proteome Database).

Together, these records describe zgc:194281, zgc:194281 (Danio rerio).